Kif1c: innate immunity interactions
Curated in InnateDB. Organism: Mus musculus.

Complex of 291 interactors (physical association; G3bp1 rna, Mug1 rna, Sepsecs rna, Kif24 rna, Rtn3 rna, Tmem210 rna, Bpifb5 rna, Bcas1 rna, Mamld1 rna, 4933411K16Rik rna, Mfge8 rna, Tead3 rna, Cope rna, P4htm rna, Dnttip1 rna, Rab11fip2 rna, Dnajc10 rna, Src rna, Fbxo28 rna, Fstl4 rna, Mrpl15 rna, Zc3h10 rna, Mob3b rna, Mt4 rna, Bdkrb1 rna, Hmox1 rna, 6030452D12Rik rna, Ubr3 rna, Ikbke rna, Ctnna1 rna, Dcaf7 rna, Kndc1 rna, Camk1g rna, Dcaf5 rna, Hira rna, Ranbp2 rna, Kpnb1 rna, Mink1 rna, BC025446 rna, 1700019G17Rik rna, Ddx17 rna, Taar9 rna, Pgf rna, Mapk8ip2 rna, Rps2 rna, Slc25a4 rna, Chid1 rna, Slc25a1 rna, Pycrl rna, Tmprss3 rna, Gm6460 rna, Draxin rna, Tnxb rna, Fus rna, Rangap1 rna, Stk17b rna, Gtpbp6 rna, Fgfr4 rna, Miox rna, 2310061C15Rik rna, Tnrc6c rna, Nlrc5 rna, Epn1 rna, Dlst rna, Neu1 rna, Asb13 rna, Rere rna, Luc7l2 rna, Srsf1 rna, Ccnc rna, Ebf4 rna, Chd4 rna, Mknk2 rna, Hadh rna, Scarf2 rna, 2310036O22Rik rna, Acsf2 rna, Cxcr4 rna, Ddi2 rna, Mtch2 rna, Zfp692 rna, Ifngr2 rna, March6 rna, Rundc3a rna, Snhg3 rna, Kpna2 rna, Sox15 rna, BC005537 rna, Hdac10 rna, Pcsk7 rna, Npm3 rna, Pfkl rna, Gabarap rna, Serpina10 rna, Ddx51 rna, Sdk2 rna, Csnk1g2 rna, Pi4ka rna, Rnf115 rna, Sumo3 rna, Gnpat rna, Masp2 rna, Tbrg4 rna, Vamp2 rna, Sdf2l1 rna, Alg9 rna, Cth rna, Parvg rna, Tssk5 rna, Sh3rf1 rna, Zranb2 rna, Sec24c rna, Recql5 rna, Psmd6 rna, Parl rna, Rsl24d1 rna, Rnf5 rna, Mdn1 rna, Rab4b rna, Rexo1 rna, Thumpd3 rna, Atp13a2 rna, Pou2af1 rna, Timm23 rna, Chd3 rna, Tmbim6 rna, Ifrd2 rna, Srsf5 rna, Gnas rna, Smg5 rna, Hnrnpab rna, Mal rna, Pex19 rna, Srpr rna, Rnf4 rna, Olfr1163 rna, Traf2 rna, Bap1 rna, Aspa rna, Shisa5 rna, Acaca rna, Ddx50 rna, Olfr684 rna, Rbx1 rna, Coq6 rna, Dtnb rna, Eif4g1 rna, Morc2a rna, Opn5 rna, Anapc2 rna, Lrrc33 rna, Rabggtb rna, Pdia6 rna, Tcf3 rna, Glt8d1 rna, Wdr61 rna, Inhbb rna, Adnp2 rna, Ilf3 rna, Ubp1 rna, Ranbp3 rna, R3hdm1 rna, Mcm7 rna, Xrn2 rna, Hiat1 rna, Mcm4 rna, Pa2g4 rna, P2rx4 rna, Dand5 rna, Slc29a1 rna, Elovl1 rna, Ccna2 rna, Rbm38 rna, Dtymk rna, Appbp2 rna, ORF61 rna, Mef2d rna, Mkrn1 rna, Tkt rna, Ddx49 rna, Dgkz rna, Amy1 rna, Nat10 rna, Ankzf1 rna, Cabin1 rna, Ptp4a2 rna, Lactb2 rna, Pml rna, Imp3 rna, Polr2d rna, Bst2 rna, Emd rna, 2010204K13Rik rna, D4Wsu53e rna, Lrrc71 rna, Rcl1 rna, Arhgap23 rna, Ahcy rna, Bhlhe40 rna, Cyb5r1 rna, Bag3 rna, Ivns1abp rna, Lphn1 rna, Ak2 rna, Spcs3 rna, Tug1 rna, Nedd8 rna, B4galt1 rna, Pitpnm2 rna, 2410001C21Rik rna, Actc1 rna, Rasal1 rna, Rnf123 rna, TDPOZ1 rna, 1300001I01Rik rna, Xrcc6bp1 rna, Rer1 rna, Cyb5b rna, Pcnp rna, Stmn1 rna, Nup62 rna, Gna11 rna, Ncapd2 rna, Dpp7 rna, Vipas39 rna, Arfgap1 rna, Cd72 rna, Mll2 rna, Klhdc2 rna, Mll3 rna, Rmnd1 rna, 2810008D09Rik rna, Wdr77 rna, Slc35c2 rna, Tlk2 rna, Pdcd6 rna, Irf3 rna, Rgl2 rna, Rrnad1 rna, Clk1 rna, BC005624 rna, Zcchc17 rna, Fermt3 rna, Dync1li1 rna, Ing4 rna, Ace rna, Mettl22 rna, Tef rna, Dnaja3 rna, Pafah1b3 rna, Pdcd11 rna, Atp2a1 rna, Sall1 rna, Ctsa rna, Atg4d rna, Rbm6 rna, Slc25a12 rna, Psmb7 rna, Dctn2 rna, Ino80 rna, Chtop rna, Fbxl3 rna, Bmi1 rna, Csnk1d rna, Arl1 rna, Clcn4-2 rna, Tuba3a rna, Oxct1 rna, Trim25 rna, Tbc1d23 rna, Pnp rna, Mbtd1 rna, Trim11 rna, Akt3 rna, Kif1c rna, Prpsap1 rna, Smap2 rna, Larp1 rna, Olfr456 rna, Supt4h1 rna, Spata2 rna, Uhrf1bp1l rna, Sae1 rna). rna immunoprecipitation, B cell, spleen, PMID 23553835